SERPING1
Organism: Homo sapiens
Protein name: Plasma protease C1 inhibitor

Receptors in cell-cell communication lists:
- LRP1 (Prolow-density lipoprotein receptor-related protein 1): listed by Baccin 2019 (via LIANA), Cellinker (via LIANA), ConnectomeDB2025, EMBRACE (via LIANA), LIANA consensus, LRdb, NicheNet v1, NicheNet v2, OmniPath ligrecextra, Ramilowski 2015, Raredon 2019, connectomeDB2020, iTALK; secreted ligand; literature supported; stimulation; Protease inhibition; PMID 9388254
- SELP (P-selectin): listed by Baccin 2019 (via LIANA), CellTalkDB, Cellinker (via LIANA), ConnectomeDB2025, ICELLNET v2, LIANA consensus, LRdb, NicheNet v1, NicheNet v2, OmniPath ligrecextra, Ramilowski 2015, connectomeDB2020, iTALK; Cell adhesion; secreted ligand; literature supported; predicted; PMID 14568956
- SELE (E-selectin): listed by Baccin 2019 (via LIANA), CellTalkDB, Cellinker (via LIANA), ConnectomeDB2025, ICELLNET v2, LRdb, NicheNet v1, NicheNet v2, OmniPath ligrecextra, Ramilowski 2015, connectomeDB2020, iTALK; Cell adhesion; secreted ligand; literature supported; predicted; PMID 14568956
- C1R (Complement C1r subcomponent): listed by NicheNet v2
- F12 (Coagulation factor XII): listed by NicheNet v2